cAMP signaling pathways and downstream effectors
Decoding GPCR signaling reprogramming in cancer: molecular mechanisms and therapeutic implications. Shorouk Aldeyarbi, et al. Mol Med. 2026;32(NA). PMC13312576, F3

cAMP signaling pathways and downstream effectors. cAMP is generated through two mechanistically distinct pathways: (i) G-protein-dependent manner, the dissociation of the Gαs from the dimer Gβγ subunits, leading to the activation of the adenylyl cyclases (ACs), which form the cAMP by catalyzing the conversion of ATP into cAMP (tmAC-derived cAMP; global signaling at the plasma membrane); and (ii) GPCR-independent manner, bicarbonate (HCO3-) and calcium ions activate the soluble adenylyl cyclase (sAC) to synthesize cAMP(sAC-derived cAMP; localized microdomain signaling within intracellular compartments including the cytoplasm, nucleus, and mitochondria). These sAC-generated cAMP microdomains enable compartmentalized signaling that is functionally independent from plasma membrane–associated tmACs. However, cAMP is degraded to adenosine 5-monophosphate (5’AMP) via phosphodiesterases (PDEs). The cAMP regulates three different downstream protein effectors: the protein ion channel, associating in the regulation of the heart rate, olfactory transduction, and calcium signaling pathways; holoenzyme PKA (two C subunits, two R subunits), C subunits phosphorylate transcription factor (CREB) responsible in regulating the CRE genes with the association of CBP and CRTCs coactivators, and, the phosphorylation of specific targets by PKA particular, due to the A kinase anchor proteins (AKAPs), anchoring the PKA in localized sites; EPAC/Rap pathway activate different signaling, implicating in many biological and pathophysiological processes via Rap1/2 activation, through releasing the Rap1 and Rap2 (Ras family proteins) the GDP and binding to GTP to activate the Rap1/2. Furthermore, sAC-derived cAMP microdomains in the nucleus and mitochondria contribute to the regulation of metabolic rewiring and apoptosis
